OptFlux repository model iMA871: Asparagine degradation
Organism: an organism that the file does not name
1 reaction and 2 genes.

1. Asparaginase, EC 3.5.1.1
   H2O_H2O + L-Asparagine_C4H8N2O3 => L-Aspartate_C4H7NO4 + NH3_H3N  (cytoplasm)
   Genes: g51685 or g187609

Genes: g51685, g187609